a holo ACP domain within [AprG PKS] (cpd48605) in ModelSEED biochemistry

formula C11H21N2O7PRS, charge -2; SMILES *[NH2+][C@@H](COP(=O)([O-])OCC(C)(C)[C@@H](O)C(=O)NCCC(=O)NCCS)C(*)=O

MetaCyc AprG-ACP-Domain

Formed in:
- (2S,3S,5S,7S)-3,7-dihydroxy-2,5,8,8-tetramethylnonanoyl-[ACP domain within AprG PKS] + L-cysteinyl-[non-ribosomal peptide synthase AprH] <=> H2O + H+ + a holo ACP domain within [AprG PKS] + aparatoxin intermediate-[non-ribosomal peptide synthase AprH] (rxn58195)
Consumed in:
- 2 NADPH + S-Adenosyl-L-methionine + 2 H+ + Malonyl-CoA + (5S)-5-hydroxy-3,6,6-trimethylhept-2-enoyl-[AprC acyl-carrier protein] + a holo ACP domain within [AprG PKS] <=> 2 NADP + CoA + CO2 + S-Adenosyl-homocysteine + (2S,3S,5S,7S)-3,7-dihydroxy-2,5,8,8-tetramethylnonanoyl-[ACP domain within AprG PKS] + a holo [AprC acyl-carrier protein] (rxn57637)